antheraxanthin-capsanthin isomerase (ketone-forming)
KEGG reaction R07321

[Equation]
Antheraxanthin <=> Capsanthin

[Compounds]
Antheraxanthin (C08579, C40H56O3)
Capsanthin (C08584, C40H56O3)

[Substrate-product pairs]
Antheraxanthin / Capsanthin (RC02020)

[Pathways]
Carotenoid biosynthesis (map00906)
Biosynthesis of secondary metabolites (map01110)

[Enzymes]
capsanthin/capsorubin synthase (EC 5.3.99.8)

[Orthologs]
capsanthin/capsorubin synthase (CCS1, K14593)

[Cross-references]
RHEA: 17376
